T-box(Met) regulon
Lactobacillus reuteri JCM 1112, RegPrecise 3

Biological process: Amino acid metabolism
Effector: Met-tRNA
Regulator family: RF00230
Regulog: T-box(Met) - Lactobacillaceae
Regulator type: RNA regulatory element
Size: 12 genes in 6 operons
Method: comparative genomics reconstruction; positions are relative to the first gene's start codon

Regulated operons:
- mmuM. Element: AGAATTCGCTGAGAT... at -296 (score 85.7). Genes: mmuM (LAR_0993): Homocysteine S-methyltransferase (EC 2.1.1.10).
- metE2. Element: AAACAGCTTAGAAAA... at -345 (score 87.1). Genes: metE2 (LAR_1752): Methionine synthase II, vitamin-B12 independent (EC 2.1.1.14).
- metE2-mdh. Element: TAACCGCAATGAAAA... at -312 (score 78.7). Genes: metE2 (LAR_1028): Methionine synthase II, vitamin-B12 independent (EC 2.1.1.14); mdh (LAR_1029): Predicted metal-dependent hydrolase.
- metQ-metN-metP-hmrB. Element: TTAAAACATATCGAA... at -335 (score 98). Genes: metQ (LAR_0184): Methionine ABC transporter substrate-binding protein; metN (LAR_0183): Methionine ABC transporter ATP-binding protein; metP (LAR_0182): Methionine ABC transporter permease protein; hmrB (LAR_0181): N-acyl-L-amino acid amidohydrolase.
- rhc-metQ. Element: AGATATTGCTTAGAA... at -329 (score 82.2). Genes: rhc (LAR_1486): S-ribosylhomocysteine lyase (EC 4.4.1.21) / Autoinducer-2 production protein LuxS; metQ (LAR_1485): Methionine ABC transporter substrate-binding protein.
- metQ2-msrA. Element: TAAAATTACGTTAGA... at -304 (score 71.3). Genes: metQ2 (LAR_1132): Methionine ABC transporter substrate-binding protein; msrA (LAR_1131): Peptide methionine sulfoxide reductase MsrA (EC 1.8.4.11).
